HLA-DRB5 (major histocompatibility complex, class II, DR beta 5)
Signalling relations curated in SPIKE. Organism: Homo sapiens.

Interacts with: HLA-DRA (IP) [PMID 16189514]